SBML model, repository sybila/biodivine-boolean-models: Glucose Repression Signaling 2009 (part 2 of 2)

Publication: PMID 19144179

Background In the yeast Saccharomyces cerevisiae, the presence of high levels of glucose leads to an array of down-regulatory effects known as glucose repression. This process is complex due to the presence of feedback loops and crosstalk between different pathways, complicating the use of intuitive approaches to analyze the system. Results We established a logical model of yeast glucose repression, formalized as a hypergraph. The model was constructed based on verified regulatory interactions and it includes 50 gene transcripts, 22 proteins, 5 metabolites and 118 hyperedges. We computed the logical steady states of all nodes in the network in order to simulate wildtype and deletion mutant responses to different sugar availabilities. Evaluation of the model predictive power was achieved by comparing changes in the logical state of gene nodes with transcriptome data. Overall, we observed 71% true predictions, and analyzed sources of errors and discrepancies for the remaining. Conclusion Though the binary nature of logical (Boolean) models entails inherent limitations, our model constitutes a primary tool for storing regulatory knowledge, searching for incoherencies in hypotheses and evaluating the effect of deleting regulatory elements involved in glucose repression.

- GAL3 [cytosol]: symbol S_44; initial 0; levels 0-1. Regulator that mediates galactose induced inhibition of Gal80
- Gal80p [cytosol]: symbol S_45; initial 0; levels 0-1. Protein of Inhibitor of GAL4 transcription factor
- HXT8 [cytosol]: symbol S_46; initial 0; levels 0-1. Hexose transporter HXT8 UniProt ID: P40886 Gene Name: HXT8
- 4ORFs [cytosol]: symbol S_48; initial 0; levels 0-1. Putative Open Reading Frames
- SUC2 [cytosol]: symbol S_49; initial 0; levels 0-1. Invertase 2 Gene Name: SUC2 UniProt ID: P00724 The invertase catalyzes the hydro
- IDP2 [cytosol]: symbol S_51; initial 0; levels 0-1. Cytoplasmic, NADP dependent isocitrate dehydrogenase
- GAL10 [cytosol]: symbol S_53; initial 0; levels 0-1. UDP-glucose-4-epimerase UniProt AccessionID: Q14376
- SFC1 [cytosol]: symbol S_54; initial 0; levels 0-1. Gene transcript of Succinatefumarate mitochondrial transporter
- Mth1p [cytosol]: symbol S_55; initial 0; levels 0-1. Represents the protein: Protein MTH1 Regulator of Rgt1 activity
- JEN1 [cytosol]: symbol S_57; initial 0; levels 0-1. Lactate permease Carboxylic acid transporter protein homolog UniProt AccessionID: P3603
- HXT4 [cytosol]: symbol S_59; initial 0; levels 0-1. Low-affinity glucose transporter HXT4 UniProt ID: P32467 Gene Name: HXT4
- HXT1 [cytosol]: symbol S_61; initial 0; levels 0-1. Low-affinity glucose transporter HXT1 UniProt ID: P32465 Gene Name: HXT1
- MalTp [cytosol]: symbol S_62; initial 0; levels 0-1. Regulatory protein of MalT
- Mig1p [cytosol]: symbol S_63; initial 0; levels 0-1. Represents the transcription factor: Regulatory protein MIG1 UniProt ID: P27705
- GAL1 [cytosol]: symbol S_65; initial 0; levels 0-1. Galactokinase, posttranslational regulator of Gal80
- maltose_int [cytosol]: symbol S_66; initial 0; levels 0-1. internal maltose
- FBP1 [cytosol]: symbol S_67; initial 0; levels 0-1. Fructose-1,6-bisphosphatase
- Mig2p [cytosol]: symbol S_68; initial 0; levels 0-1. Represents the transcription factor: Regulatory protein MIG2 UniProt ID: P53035
- MALS [cytosol]: symbol S_70; initial 0; levels 0-1. Maltase
- PCK1 [cytosol]: symbol S_71; initial 0; levels 0-1. Gene transcript of Phosphoenolpyruvate carboxykinase
- MDH2 [cytosol]: symbol S_72; initial 0; levels 0-1. Cytoplasmic malate dehydrogenase
- Std1p [cytosol]: symbol S_73; initial 0; levels 0-1. Represents the protein: Protein STD1 Regulator of Rgt1 activity UniProt ID: Q02794

Logical rules
- HXT3 [cytosol]: level 1 if not (S_12 = 1 and S_55 = 1); otherwise 0
   inputs: Mth1p [cytosol] (activates), Rgt1p [cytosol] (inhibits)
   HXT3 has two negative regulators in this model: Mth1p and Rgt1p [1, 2, 3].
- HXT5 [cytosol]: level 1 if not (S_12 = 1); otherwise 0
   inputs: Rgt1p [cytosol] (inhibits)
   Rgt1p negatively regulates HXT5 [1, 2]
- MIG3 [cytosol]: level 1 if not (S_12 = 1); otherwise 0
   inputs: Rgt1p [cytosol] (inhibits)
   MIG3 is repressed by Rgt1 [1,2].
- Gal2p [cytosol]: level 1 if S_32 = 1; otherwise 0
   inputs: GAL2 [extracellular] (activates)
   GAL2 positively regulates Gal2p [1]
- Mig3p [cytosol]: level 1 if S_7 = 1 and not (S_35 = 1); otherwise 0
   inputs: Snf1p [cytosol] (inhibits), MIG3 [cytosol] (activates)
   Mig3p is activated by MIG3 and deactivated by Snf1p [1, 2, 3].
- SIP4 [cytosol]: level 1 if S_16 = 1; otherwise 0
   inputs: Cat8p [cytosol] (activates)
   Activated by Cat8p [1, 2, 3, 4]
- Gal1p [cytosol]: level 1 if S_65 = 1; otherwise 0
   inputs: GAL1 [cytosol] (activates)
   GAL1 positively regulates Gal1p [1]
- Rgt1p [cytosol]: level 1 if S_64 = 1 and (S_55 = 1 or S_73 = 1); otherwise 0
   inputs: RGT1 [extracellular] (activates), Mth1p [cytosol] (activates), Std1p [cytosol] (activates)
   RGT1 and either Mth1p or Std1p must be active to activate Rgt1p [1, 2, 3, 4].
- CAT8 [cytosol]: level 1 if not (S_63 = 1); otherwise 0
   inputs: Mig1p [cytosol] (inhibits)
   Mig1p negatively regulates Cat8 [1, 2, 3, 4]
- galactose_int [cytosol]: level 1 if S_5 = 1 and S_8 = 1; otherwise 0
   inputs: galactose_ext [extracellular] (activates), Gal2p [cytosol] (activates)
   Gal2p positively regulates galactose_int [1]. Galactose_ext positively regulates galactose_int [1]
- Cat8p [cytosol]: level 1 if S_13 = 1 and S_35 = 1; otherwise 0
   inputs: CAT8 [cytosol] (activates), Snf1p [cytosol] (activates)
   Snf1p positively regulates Cat8p [1]. CAT8 positively regulates Cat8p [1]
- Sip4p [cytosol]: level 1 if S_10 = 1 and S_35 = 1; otherwise 0
   inputs: SIP4 [cytosol] (activates), Snf1p [cytosol] (activates)
   Sn1p positively regulates Sip4p [1]. SIP4 positively regulates Sip4p [1]
- Rgt2p [cytosol]: level 1 if S_1 = 1 and S_37 = 1; otherwise 0
   inputs: glucose_ext [extracellular] (activates), RGT2 [extracellular] (activates)
   Both extracellular glucose and RGT2 must be active for Rgt2p to be activated [1, 2, 3, 4, 5, 6].
- Yck1p [cytosol]: level 1 if S_21 = 1; otherwise 0
   inputs: YCK1_2 [extracellular] (activates)
   YCK1/2 is a positive regulator of Yck1p [1, 2, 3].
- Gal11p [cytosol]: level 1 if S_23 = 1; otherwise 0
   inputs: GAL11 [extracellular] (activates)
   GAL11 positively regulates Gal11p [1]
- MalRp [cytosol]: level 1 if S_39 = 1 and S_66 = 1; otherwise 0
   inputs: maltose_int [cytosol] (activates), MALR [cytosol] (activates)
   maltose_int positively regulates MalRp [1]. MALR positively regulates MalRp [1]
- Gal4p [cytosol]: level 1 if S_33 = 1 and not (S_45 = 1); otherwise 0
   inputs: GAL4 [cytosol] (activates), Gal80p [cytosol] (inhibits)
   GAL4 positively regulates Gal4p [1]. Gal80p negatively regulates Gal4p [1].
- MEL1 [cytosol]: level 1 if S_24 = 1 or not (S_24 = 1 or S_63 = 1); otherwise 0
   inputs: Gal4p [cytosol] (activates), Mig1p [cytosol] (inhibits)
   Gal4p positively regulates GAL4 [1, 2, 3]. Mig1p negatively regulates MEL1 [1, 4, 5].
- SCF_grr1 [cytosol]: level 1 if S_47 = 1; otherwise 0
   inputs: GRR1 [extracellular] (activates)
   GRR1 must be active for SCF_grr1 to be active [1, 2].
- MLS1 [cytosol]: level 1 if S_17 = 1 or S_16 = 1; otherwise 0
   inputs: Sip4p [cytosol] (activates), Cat8p [cytosol] (activates)
   Cat8p positively regulates MLS1 [1, 2, 3]. Sip4p positively regulates MLS1 [1, 2, 3].
- ICL1 [cytosol]: level 1 if S_16 = 1 or S_17 = 1; otherwise 0
   inputs: Sip4p [cytosol] (activates), Cat8p [cytosol] (activates)
   Cat8p positively regulates ICL1 [1, 2, 3]. Sip4p positively regulates ICL1 [1, 2, 3].
- MTH1 [cytosol]: level 1 if not (S_63 = 1 and S_68 = 1); otherwise 0
   inputs: Mig2p [cytosol] (activates), Mig1p [cytosol] (inhibits)
   Repressed by Mig21 and Mig2 [1, 2].
- Glc7Reg1 [cytosol]: level 1 if S_58 = 1 and S_1 = 1 and S_14 = 1; otherwise 0
   inputs: glucose_ext [extracellular] (activates), REG1 [extracellular] (activates), GLC7 [extracellular] (activates)
   To activate the Glc7Reg1 complex, extracellular glucose must be present as well as the components of the complex. In this model, Glc7 AND Glucose_ext AND Reg1 must be active to activate Glc7Reg1 [1,2,3,4].
- Snf3p [cytosol]: level 1 if S_1 = 1 and S_3 = 1; otherwise 0
   inputs: SNF3 [extracellular] (activates), glucose_ext [extracellular] (activates)
   Glucose_ext and SNF3 are required to activate Snf3p [1, 2, 3, 4, 5, 6].
- GAL4 [cytosol]: level 1 if not (S_63 = 1); otherwise 0
   inputs: Mig1p [cytosol] (inhibits)
   GAL4 is negatively regulated by Mig1p [1, 2, 3].
- GAL5 [cytosol]: level 1 if S_24 = 1; otherwise 0
   inputs: Gal4p [cytosol] (activates)
   Gal4p positively regulates GAL5 [1, 2, 3].
- Snf1p [cytosol]: level 1 if S_50 = 1 and S_6 = 1 and not (S_30 = 1); otherwise 0
   inputs: SNF4 [extracellular] (activates), Glc7Reg1 [cytosol] (inhibits), SNF1 [extracellular] (activates)
   SNF1 and SNF4 must both be present to activate Snf1p. Glc7Reg1 is a negative regulator dominant over both activators [1, 2, 3].
- GAL7 [cytosol]: level 1 if S_33 = 1; otherwise 0
   inputs: GAL4 [cytosol] (activates)
   GAL7 is activated by GAL4 [1, 2, 3]
- MALR [cytosol]: level 1 if not (S_63 = 1); otherwise 0
   inputs: Mig1p [cytosol] (inhibits)
   Mig1p negatively regulates MALR [1, 2, 3]
- MIG2 [cytosol]: level 1 if not (S_12 = 1); otherwise 0
   inputs: Rgt1p [cytosol] (inhibits)
   MIG2 is repressed by Rgt1 [1,2].
- Gal3p [cytosol]: level 1 if S_44 = 1 and S_15 = 1; otherwise 0
   inputs: galactose_int [cytosol] (activates), GAL3 [cytosol] (activates)
   GAL3 in conjunction with galactose_int positively regulates Gal3p [1]
- ACS1 [cytosol]: level 1 if S_16 = 1; otherwise 0
   inputs: Cat8p [cytosol] (activates)
   Cat8p activates ACS1 [1, 2].
- HXT2 [cytosol]: level 1 if not (S_63 = 1 or S_12 = 1); otherwise 0
   inputs: Rgt1p [cytosol] (inhibits), Mig1p [cytosol] (inhibits)
   HXT2 is negatively regulated by Mig1p AND Rgt1p [1, 2, 3].
- GAL3 [cytosol]: level 1 if not (S_63 = 1); otherwise 0
   inputs: Mig1p [cytosol] (inhibits)
   Mig1 negatively regulates GAL3 [1, 2, 3]
- Gal80p [cytosol]: level 1 if S_60 = 1 and not (S_41 = 1 or S_11 = 1); otherwise 0
   inputs: Gal3p [cytosol] (inhibits), GAL80 [extracellular] (activates), Gal1p [cytosol] (inhibits)
   GAL80 positively regulates Gal80p [1]. Gal3p negatively regulates Gal80p [1]. Gal1p negatively regulates Gal80p [1].
- HXT8 [cytosol]: level 1 if not (S_12 = 1); otherwise 0
   inputs: Rgt1p [cytosol] (inhibits)
   Rgt1p is an inhibitor of HXT8 [1,2]
- 4ORFs [cytosol]: level 1 if not (S_64 = 1); otherwise 0
   inputs: RGT1 [extracellular] (inhibits)
   RGT negatively regulates the 4ORFs [1, 2].
- SUC2 [cytosol]: level 1 if not (S_63 = 1 or S_68 = 1); otherwise 0
   inputs: Mig2p [cytosol] (inhibits), Mig1p [cytosol] (inhibits)
   Mig1p and Mig2p are negative regulators of Suc2 [1,2,3]
- IDP2 [cytosol]: level 1 if S_16 = 1; otherwise 0
   inputs: Cat8p [cytosol] (activates)
   Cat8p positively regulates IDP2 [1, 2]
- GAL10 [cytosol]: level 1 if S_33 = 1; otherwise 0
   inputs: GAL4 [cytosol] (activates)
   GAL10 is activated by GAL4 [1, 2, 3]
- SFC1 [cytosol]: level 1 if S_16 = 1; otherwise 0
   inputs: Cat8p [cytosol] (activates)
   SFC1 is activated by Cat8p [1, 2].
- Mth1p [cytosol]: level 1 if S_29 = 1 and not (S_26 = 1) or S_29 = 1 and not (S_18 = 1 or S_31 = 1) or S_29 = 1 and not (S_19 = 1); otherwise 0
   inputs: MTH1 [cytosol] (activates), SCF_grr1 [cytosol] (inhibits), Rgt2p [cytosol] (inhibits), Snf3p [cytosol] (inhibits), Yck1p [cytosol] (inhibits)
   MTH1 activates Mth1p, while Rgt2p, SCF_grr1, Snf3p, and Yck1p are negative regulators of Mth1p [1, 2, 3, 4, 5, 6].
- JEN1 [cytosol]: level 1 if S_16 = 1; otherwise 0
   inputs: Cat8p [cytosol] (activates)
   JEN1 is activated by Cat8p [1, 2]
- HXT4 [cytosol]: level 1 if not (S_63 = 1 or S_12 = 1 and S_55 = 1); otherwise 0
   inputs: Mth1p [cytosol] (activates), Rgt1p [cytosol] (inhibits), Mig1p [cytosol] (inhibits)
   Rgt1p and Mig1p are both negative regulators of HXT4 in the presence of Mth1p [1, 2, 3, 4]
- HXT1 [cytosol]: level 1 if not (S_12 = 1 and (S_55 = 1 or S_73 = 1)); otherwise 0
   inputs: Mth1p [cytosol] (activates), Std1p [cytosol] (activates), Rgt1p [cytosol] (inhibits)
   HXT1 is repressed by Rgt1 in the presence of Std1 or Mth1 [1].
- MalTp [cytosol]: level 1 if S_38 = 1; otherwise 0
   inputs: MALT [extracellular] (activates)
   MALT positively regulates MalTp [1]
- Mig1p [cytosol]: level 1 if S_69 = 1 and not (S_35 = 1); otherwise 0
   inputs: Snf1p [cytosol] (inhibits), MIG1 [extracellular] (activates)
   Mig1p is activated by MIG1 and deactivated by Snf1p [1, 2, 3].
- GAL1 [cytosol]: level 1 if S_24 = 1 and not (S_63 = 1); otherwise 0
   inputs: Gal4p [cytosol] (activates), Mig1p [cytosol] (inhibits)
   GAL1 is positively regulated by Gal4p [1, 2]. GAL1 is negatively regulated by Mig1p [1, 2, 3]
- maltose_int [cytosol]: level 1 if S_56 = 1 and S_62 = 1; otherwise 0
   inputs: maltose_ext [extracellular] (activates), MalTp [cytosol] (activates)
   MalTp positively regulates maltose_int [1]. Maltose_ext positively regulates maltose_int [1]
- FBP1 [cytosol]: level 1 if S_16 = 1 or S_17 = 1; otherwise 0
   inputs: Sip4p [cytosol] (activates), Cat8p [cytosol] (activates)
   Cat8p positively regulates FBP1 [1, 2, 3]. Sip4p positively regulates FBP1 [1, 2, 3].
- Mig2p [cytosol]: level 1 if S_40 = 1; otherwise 0
   inputs: MIG2 [cytosol] (activates)
   MIG2 activates Mig2p [1, 2, 3].
- MALS [cytosol]: level 1 if S_22 = 1 and not (S_63 = 1); otherwise 0
   inputs: MalRp [cytosol] (activates), Mig1p [cytosol] (inhibits)
   MalRp positively regulates MALS [1, 2, 3]. Mig1p negatively regulates MALS [1, 2, 3].
- PCK1 [cytosol]: level 1 if S_16 = 1; otherwise 0
   inputs: Cat8p [cytosol] (activates)
   Cat8p activates PCK1 [1, 2].
- MDH2 [cytosol]: level 1 if S_16 = 1 or S_17 = 1; otherwise 0
   inputs: Sip4p [cytosol] (activates), Cat8p [cytosol] (activates)
   Cat8p positively regulates MDH2 [1, 2, 3]. Sip4p positively regulates MDH2 [1, 2, 3].
- Std1p [cytosol]: level 1 if S_52 = 1 and not (S_19 = 1) or S_52 = 1 and not (S_31 = 1 or S_18 = 1) or S_52 = 1 and not (S_26 = 1); otherwise 0
   inputs: STD1 [extracellular] (activates), SCF_grr1 [cytosol] (inhibits), Snf3p [cytosol] (inhibits), Rgt2p [cytosol] (inhibits), Yck1p [cytosol] (inhibits)
   STD1 activates Std1p, while Rgt2p, SCF_grr1, Snf3p, and Yck1p are negative regulators of Std1p [1, 2, 3, 4, 5, 6].